AMH (anti-Mullerian hormone)
Signalling relations curated in SPIKE. Organism: Homo sapiens.

- Member of: BMPs (family)
- Upstream: FOXL2 inhibits (-) AMH by transcription regulation [Ottolenghi 2007, PMID 17728319]
- Upstream: SOX9 regulates (effect not stated) AMH by transcription regulation [De Santa Barbara 1998, PMID 9774680]
- Interacts with: PCSK5 (IP) [PMID 16713569]